Kulyashov2020 - Genome-Scale Metabolic Model for Geobacillus icigianus (BioModels BIOMD0000001091): Fatty acid biosynthesis
Organism: Geobacillus icigianus
34 reactions and 19 genes.
The model assigns no subsystems; reactions are grouped by the KEGG pathway of their KEGG reaction, so a group may be only a fragment of its pathway.

1. Butyryl-[acyl-carrier protein]:malonyl-CoA C-acyltransferase(decarboxylating, oxoacyl- and enoyl-reducing and thioester-hydrolysing) (EAR40y), EC 1.3.1.10
   But-2-enoyl-[acyl-carrier protein] + 2 H+ + NADPH => Butyryl-ACP + NADP  (cytosol)
   Genes: EP10_05220

2. butyryl-[acyl-carrier protein]:malonyl-[acyl-carrier-protein] C-acyltransferase (decarboxylating) (MCMAT2), EC 2.3.1.179, 2.3.1.180, 2.3.1.41, 2.3.1.85, 2.3.1.86
   Butyryl-ACP + Malonyl-acyl-carrierprotein- => 3-Oxohexanoyl-[acp] + ACP + CO2  (cytosol)
   Genes: EP10_03495 and EP10_03500

3. (3R)-3-Hydroxyhexanoyl-[acyl-carrier-protein]:NADP+ oxidoreductase (HHYR2), EC 2.3.1.85, 1.1.1.100, 2.3.1.86
   D-3-Hydroxyhexanoyl-[acp] + NADP <=> 3-Oxohexanoyl-[acp] + NADPH  (cytosol)
   Genes: EP10_15705 and EP10_18140 and EP10_14110 and EP10_07365 and EP10_16810

4. [Acyl-carrier-protein] acetyltransferase (FAS1_7_c)
   CoA + H+ + hexadecanoyl-acp <=> ACP + Palmitoyl-CoA  (cytosol)
   Genes: EP10_16805

5. Malonyl-CoA:[acyl-carrier-protein] S-malonyltransferase (MCT1), EC 2.3.1.85, 2.3.1.39, 2.3.1.86
   ACP + H+ + Malonyl-CoA <=> CoA + Malonyl-acyl-carrierprotein-  (cytosol)
   Genes: EP10_16805

6. hexanoyl-[acyl-carrier protein]:malonyl-[acyl-carrier-protein] C-acyltransferase (decarboxylating) (FAS2_3_1), EC 2.3.1.179, 2.3.1.180, 2.3.1.41, 2.3.1.85, 2.3.1.86
   H+ + Hexanoyl-ACP + Malonyl-acyl-carrierprotein- => 3-oxooctanoyl-acp + ACP + CO2  (cytosol)
   Genes: EP10_03495 and EP10_03500

7. (3R)-3-Hydroxyoctanoyl-[acyl-carrier-protein]:NADP+ oxidoreductase (3OAR80), EC 2.3.1.85, 1.1.1.100, 2.3.1.86
   (R)-3-Hydroxyoctanoyl-[acyl-carrier protein] + NADP <=> 3-oxooctanoyl-acp + H+ + NADPH  (cytosol)
   Genes: EP10_15705 and EP10_18140 and EP10_14110 and EP10_07365 and EP10_16810

8. acetyl-CoA:[acyl-carrier-protein] S-acetyltransferase (FAS1_s), EC 2.3.1.38, 2.3.1.179, 2.3.1.180, 2.3.1.85, 2.3.1.86
   ACP + Acetyl-CoA <=> Acetyl-ACP + CoA  (cytosol)
   Genes: EP10_03495 and EP10_03500

9. Acyl-[acyl-carrier-protein]:malonyl-[acyl-carrier-protein] C-acyltransferase (decarboxylating) (FAS2_1_1), EC 2.3.1.179, 2.3.1.180, 2.3.1.41, 2.3.1.85, 2.3.1.86
   Acetyl-ACP + Malonyl-acyl-carrierprotein- => ACP + Acetoacetyl-ACP + CO2  (cytosol)
   Genes: EP10_03495 and EP10_03500

10. (3R)-3-Hydroxybutanoyl-[acyl-carrier protein]:NADP+ oxidoreductase (HBUR1), EC 2.3.1.85, 1.1.1.100, 2.3.1.86
   (R)-3-Hydroxybutanoyl-[acyl-carrier protein] + NADP <=> Acetoacetyl-ACP + NADPH  (cytosol)
   Genes: EP10_07365 and EP10_14110 and EP10_18140 and EP10_15705 and EP10_16810

11. Decanoyl-[acyl-carrier protein]:malonyl-[acyl-carrier-protein] C-acyltransferase (decarboxylating) (FAS2_5_1), EC 2.3.1.179, 2.3.1.180, 2.3.1.41, 2.3.1.85, 2.3.1.86
   Decanoyl-ACP + Malonyl-acyl-carrierprotein- => 3-oxododecanoyl-acp + ACP + CO2  (cytosol)
   Genes: EP10_03495 and EP10_03500

12. (3R)-3-Hydroxydodecanoyl-[acyl-carrier-protein]:NADP+ oxidoreductase (3OAR120), EC 2.3.1.85, 1.1.1.100, 2.3.1.86
   D-3-Hydroxydodecanoyl-[acp] + NADP <=> 3-oxododecanoyl-acp + NADPH  (cytosol)
   Genes: EP10_07365 and EP10_14110 and EP10_18140 and EP10_15705 and EP10_16810

13. dodecanoyl-[acyl-carrier-protein]:malonyl-[acyl-carrier-protein] C-acyltransferase (decarboxylating) (CEM1_6), EC 2.3.1.179, 2.3.1.180, 2.3.1.41, 2.3.1.85, 2.3.1.86
   Dodecanoyl-ACP + Malonyl-acyl-carrierprotein- => 3-oxotetradecanoyl-acp + ACP + CO2  (cytosol)
   Genes: EP10_03495 and EP10_03500

14. (3R)-3-Hydroxytetradecanoyl-[acyl-carrier-protein]:NADP+ oxidoreductase (HTDR6), EC 2.3.1.85, 1.1.1.100, 2.3.1.86
   HMA + NADP <=> 3-oxotetradecanoyl-acp + NADPH  (cytosol)
   Genes: EP10_07365 and EP10_14110 and EP10_18140 and EP10_15705 and EP10_16810

15. Tetradecanoyl-[acyl-carrier protein]:malonyl-[acyl-carrier-protein] C-acyltransferase (decarboxylating) (FAS2_7_1), EC 2.3.1.179, 2.3.1.180, 2.3.1.41, 2.3.1.85, 2.3.1.86
   Malonyl-acyl-carrierprotein- + Myristoyl-ACP => 3-oxohexadecanoyl-acp + ACP + CO2  (cytosol)
   Genes: EP10_03495 and EP10_03500

16. (3R)-3-Hydroxypalmitoyl-[acyl-carrier-protein]:NADP+ oxidoreductase (HHDR7), EC 2.3.1.85, 1.1.1.100, 2.3.1.86
   R-3-hydroxypalmitoyl-acyl-carrierprotein- + NADP <=> 3-oxohexadecanoyl-acp + NADPH  (cytosol)
   Genes: EP10_07365 and EP10_14110 and EP10_18140 and EP10_15705 and EP10_16810

17. Octanoyl-[acyl-carrier protein]:malonyl-[acyl-carrier-protein] C-acyltransferase (decarboxylating) (MCMAT4), EC 2.3.1.179, 2.3.1.180, 2.3.1.41, 2.3.1.85, 2.3.1.86
   Malonyl-acyl-carrierprotein- + Octanoyl-ACP => 3-oxodecanoyl-acp + ACP + CO2  (cytosol)
   Genes: EP10_03495 and EP10_03500

18. (3R)-3-Hydroxydecanoyl-[acyl-carrier-protein]:NADP+ oxidoreductase (3OAR100), EC 2.3.1.85, 1.1.1.100, 2.3.1.86
   (R)-3-Hydroxydecanoyl-[acyl-carrier protein] + NADP <=> 3-oxodecanoyl-acp + H+ + NADPH  (cytosol)
   Genes: EP10_07365 and EP10_14110 and EP10_18140 and EP10_15705 and EP10_16810

19. Dodecanoyl-[acyl-carrier protein]:malonyl-CoA C-acyltransferase(decarboxylating, oxoacyl- and enoyl-reducing) (EAR120x), EC 1.3.1.9, 2.3.1.86
   2 H+ + NADH + (2E)-Dodecenoyl-[acp] => Dodecanoyl-ACP + NAD  (cytosol)
   Genes: EP10_04970

20. Tetradecanoyl-[acyl-carrier protein]:malonyl-CoA C-acyltransferase(decarboxylating, oxoacyl- and enoyl-reducing and thioester-hydrolysing) (FAS1_6_2), EC 2.3.1.85, 1.3.1.10
   2 H+ + NADPH + (2E)-Tetradecenoyl-[acp] => Myristoyl-ACP + NADP  (cytosol)
   Genes: EP10_05220

21. Decanoyl-[acyl-carrier protein]:malonyl-CoA C-acyltransferase(decarboxylating, oxoacyl- and enoyl-reducing) (DEMAT4), EC 1.3.1.9, 2.3.1.86
   2 H+ + NADH + (2E)-Decenoyl-[acp] => Decanoyl-ACP + NAD  (cytosol)
   Genes: EP10_04970

22. Decanoyl-[acyl-carrier protein]:malonyl-CoA C-acyltransferase(decarboxylating, oxoacyl- and enoyl-reducing and thioester-hydrolysing) (FAS1_4_2), EC 2.3.1.85, 1.3.1.10
   2 H+ + NADPH + (2E)-Decenoyl-[acp] => Decanoyl-ACP + NADP  (cytosol)
   Genes: EP10_05220

23. Butyryl-[acyl-carrier protein]:malonyl-CoA C-acyltransferase(decarboxylating, oxoacyl- and enoyl-reducing) (BTMAT1), EC 1.3.1.9, 2.3.1.86
   But-2-enoyl-[acyl-carrier protein] + 2 H+ + NADH => Butyryl-ACP + NAD  (cytosol)
   Genes: EP10_04970

24. rxn07579 (R07765), EC 1.3.1.9, 1.3.1.-
   H+ + NADH + (2E)-Octadecenoyl-[acp] <=> Stearoyl-[acyl-carrier protein] + NAD  (cytosol)
   Genes: EP10_04970

25. Hexanoyl-[acyl-carrier protein]:oxoacyl- and enoyl-reducing and thioester-hydrolysing) (ETR1_2), EC 2.3.1.85, 1.3.1.10, 1.3.1.39
   H+ + NADPH + (2E)-Hexenoyl-[acp] => Hexanoyl-ACP + NADP  (cytosol)
   Genes: EP10_05220

26. Octanoyl-[acyl-carrier protein]:malonyl-CoA C-acyltransferase(decarboxylating, oxoacyl- and enoyl-reducing) (OCMAT3), EC 1.3.1.9, 2.3.1.86
   H+ + NADH + (2E)-Octenoyl-[acp] => NAD + Octanoyl-ACP  (cytosol)
   Genes: EP10_04970

27. Palmitate:CoA ligase (AMP-forming) (FAT1_1), EC 6.2.1.3
   ATP + CoA + Palmitate => AMP + H+ + Palmitoyl-CoA + PPi  (cytosol)
   Genes: (EP10_18120 and EP10_08370 and EP10_17465 and EP10_16615 and EP10_16610 and EP10_09785 and EP10_02005 and EP10_07685) or EP10_08370

28. Hexadecanoyl-[acyl-carrier protein:malonyl-CoA C-acyltransferase(decarboxylating, oxoacyl- and enoyl-reducing and thioester-hydrolysing) (FAS1_7_2), EC 2.3.1.85, 1.3.1.10
   H+ + NADPH + (2E)-Hexadecenoyl-[acp] => NADP + hexadecanoyl-acp  (cytosol)
   Genes: EP10_05220

29. Acetyl-CoA:carbon-dioxide ligase (ADP-forming) (ACC1), EC 6.4.1.2
   Acetyl-CoA + ATP + H2CO3 <=> ADP + H+ + Malonyl-CoA + Phosphate  (cytosol)
   Genes: KFX33665.1

30. Dodecanoyl-[acyl-carrier protein]: malonyl-CoA C-acyltransferase(decarboxylating, oxoacyl- and enoyl-reducing and thioester-hydrolysing) (ETR1_5), EC 2.3.1.85, 2.3.1.86, 1.3.1.10, 1.3.1.39
   2 H+ + NADPH + (2E)-Dodecenoyl-[acp] => Dodecanoyl-ACP + NADP  (cytosol)
   Genes: EP10_05220

31. Hexadecanoyl-[acyl-carrier protein]:malonyl-CoA C-acyltransferase(decarboxylating, oxoacyl- and enoyl-reducing) (R04969), EC 1.3.1.9, 2.3.1.86
   H+ + NADH + (2E)-Hexadecenoyl-[acp] => NAD + hexadecanoyl-acp  (cytosol)
   Genes: EP10_04970

32. Tetradecanoyl-[acyl-carrier protein]:malonyl-CoA C-acyltransferase(decarboxylating, oxoacyl- and enoyl-reducing) (R04966), EC 1.3.1.9, 2.3.1.86
   2 H+ + NADH + (2E)-Tetradecenoyl-[acp] => Myristoyl-ACP + NAD  (cytosol)
   Genes: EP10_04970

33. Octanoyl-[acyl-carrier protein]:malonyl-CoA C-acyltransferase(decarboxylating, oxoacyl- and enoyl-reducing and thioester-hydrolysing) (EAR80y), EC 2.3.1.85, 1.3.1.10, 1.3.1.39
   H+ + NADPH + (2E)-Octenoyl-[acp] => NADP + Octanoyl-ACP  (cytosol)
   Genes: EP10_05220

34. Hexanoyl-[acyl-carrier protein]:malonyl-CoA C-acyltransferase(decarboxylating, oxoacyl- and enoyl-reducing) (EAR60x), EC 1.3.1.9, 2.3.1.86
   H+ + NADH + (2E)-Hexenoyl-[acp] => Hexanoyl-ACP + NAD  (cytosol)
   Genes: EP10_04970

Genes: EP10_05220, EP10_03495, EP10_03500, EP10_04970, EP10_16805, EP10_07365, EP10_14110, EP10_18140, EP10_15705, EP10_16810, EP10_18120, EP10_08370, EP10_17465, EP10_16615, EP10_16610, EP10_09785, EP10_02005, EP10_07685, KFX33665.1